DTTP biosynthesis in Salmonella typhi

Class: Pyrimidine metabolism

Member: Thymidylate synthase, gene thyA (STY3142), UniProt Q8Z412, EC 2.1.1.45
  dUMP + (6R)-5,10-methylene-5,6,7,8-tetrahydrofolate = 7,8-dihydrofolate + dTMP [RHEA:12104]
  Location: Cytoplasm
  Evidence for the pathway: by sequence model
